TBL1XR1: innate immunity interactions
Curated in InnateDB. Organism: Homo sapiens.

- RNF2 (RING1B) physically associates with TBL1XR1 (physical association). anti bait coimmunoprecipitation, epithelial cell, prostate gland, PMID 24457600